Reaction: S-adenosyl-L-homocysteine (MNXM1102167) + H(+) (MNXM1) + Phospholipid cyclopropane fatty acid (MNXM93814) = S-adenosyl-L-methionine (MNXM1363767) + Phospholipid olefinic fatty acid (MNXM92585)
Mass and charge balanced.

The same reaction in each source database:
- KEGG: S-Adenosyl-L-methionine + Phospholipid olefinic fatty acid <=> S-Adenosyl-L-homocysteine + Phospholipid cyclopropane fatty acid
- ModelSEED: S-Adenosyl-L-methionine + Phospholipid olefinic fatty acid = S-Adenosyl-homocysteine + H+ + Phospholipid cyclopropane fatty acid

Names: S-adenosyl-L-methionine:unsaturated-phospholipid methyltransferase (cyclizing); S-Adenosyl-L-methionine:unsaturated-phospholipid methyltransferase (cyclizing); (cyclizing); R03411; S-Adenosyl-L-methionine:unsaturated-phospholipid methyltransferase; cyclopropane-fatty-acyl-phospholipid synthase
EC numbers: 2.1.1.79 (cyclopropane-fatty-acyl-phospholipid synthase)
Source identifiers: KEGG R03411, ModelSEED rxn06373
MetaNetX MNXR108154
